Organisms with evidence: Dianthus caryophyllus, Delphinium grandiflorum, Agapanthus africanus
Source: MetaCyc

Steps:
1. pelargonidin-3-O-β-D-glucoside + 1-O-vanilloyl-β-D-glucose => pelargonidin-3,5-di-O-β-D-glucoside + vanillate + H+ (EC 2.4.1.299)
   enzyme: pelargonidin 3-O-glucoside 5-O-glucosyltransferase (acyl-glucose dependent), gene not recorded (protein anthocyanidin 3-O-glucoside 5-O-glucosyltransferase)
   enzyme: pelargonidin 3-O-glucoside 5-O-glucosyltransferase (acyl-glucose dependent) [Dianthus caryophyllus], encoded by AA5GT (E3W9M2)
2. pelargonidin-3-O-β-D-glucoside + 1-O-vanilloyl-β-D-glucose => pelargonidin 3,7-di-O-β-D-glucoside + vanillate + H+ (EC 2.4.1.300)
   enzyme: pelargonidin 3-O-glucoside 7-O-glucosyltransferase (acyl-glucose dependent) [Delphinium grandiflorum], encoded by AA7GT (E3W9M3)
3. pelargonidin-3-O-β-D-glucoside + 1-O-feruloyl-β-D-glucose => pelargonidin 3,7-di-O-β-D-glucoside + ferulate + H+ (EC 2.4.1.300)
   enzyme: pelargonidin 3-O-glucoside 7-O-glucosyltransferase (acyl-glucose dependent) [Agapanthus africanus], encoded by AA7GT (I7GSQ8)

Genes (2): AA5GT, AA7GT

The pathway described above is: pelargonidin diglucoside biosynthesis (acyl-glucose dependent)

Identifier: PWY-7259
Pathway class: Anthocyanin Biosynthesis; Glycosylation
Expected taxonomic range: Magnoliopsida
Expected taxonomic range: Magnoliopsida
